Relations of Homo sapiens MRTO4 in Comparative Toxicogenomics Database, through Pathway Commons
Gene-to-gene relations here were derived automatically, often by joining two papers through a shared chemical. They need not mean that one gene acts on the other.

MRTO4 has its expression controlled by FGF2 [PMID 37664457].
MRTO4 is affected by 17beta-estradiol [PMID 31614463]; 2,3,7,8-tetrachlorodibenzodioxine [PMID 21215274, 21632981]; 2-palmitoylglycerol [PMID 37199045]; Resveratrol [PMID 23557933]; all-trans-retinoic acid [PMID 33167477]; alpha phellandrene [PMID 25075043]; atrazine [PMID 22378314]; benzo[a]pyrene [PMID 27901495]; benzo[a]pyrene diol epoxide I [PMID 20018196]; bisphenol A [PMID 29275510, 31601247, 37567409]; cobalt dichloride [PMID 19376846]; cyclosporin A [PMID 20106945, 22147139]; dioxygen [PMID 26516004]; ethyl methanesulfonate [PMID 23649840]; formaldehyde [PMID 23649840]; ivermectin [PMID 32959892]; methyl methanesulfonate [PMID 23649840]; nickel atom [PMID 24768652, 25583101]; perfluorononanoic acid [PMID 32588087]; progesterone [PMID 18037150]; ribonucleotide; sodium arsenite [PMID 28589171, 34032870]; sunitinib [PMID 31533062]; trichostatin A [PMID 28542535]; urethane [PMID 28818685].
MRTO4 is affected by valproic acid [PMID 23179753, 25979313].